MYO16: pathway-derived functional interactions
Reactome functional interaction network. Organism: Homo sapiens.

- MYO16 is acted on by [expression control] CTCF, JUN, SMARCB1, STAT3, TFAP2A.